A human signalling or metabolic network element (an asterisk marks a variant)

## Definition
(KRAS*,NRAS*) -> RAF -> MEK -> ERK -> CCND1

## Steps
Step 1: (KRAS*,NRAS*) activates RAF (ARAF, BRAF, RAF1).
Step 2: RAF activates MEK (MAP2K1, MAP2K2).
Step 3: MEK activates ERK (MAPK1, MAPK3).
Step 4: ERK activates CCND1.

## Variants
3845v1 (KRAS*)  KRAS mutation
4893v1 (NRAS*)  NRAS mutation

## Genes
KRAS; KRAS proto-oncogene, GTPase (GeneID 3845)
NRAS; NRAS proto-oncogene, GTPase (GeneID 4893)
ARAF; A-Raf proto-oncogene, serine/threonine kinase (GeneID 369)
BRAF; B-Raf proto-oncogene, serine/threonine kinase (GeneID 673)
RAF1; Raf-1 proto-oncogene, serine/threonine kinase (GeneID 5894)
MAP2K1; mitogen-activated protein kinase kinase 1 (GeneID 5604)
MAP2K2; mitogen-activated protein kinase kinase 2 (GeneID 5605)
MAPK1; mitogen-activated protein kinase 1 (GeneID 5594)
MAPK3; mitogen-activated protein kinase 3 (GeneID 5595)
CCND1; cyclin D1 (GeneID 595)

This network is Mutation-activated KRAS/NRAS to ERK signaling pathway.
KEGG network element N00012, Homo sapiens
Type: Variant

## Network maps
Colorectal cancer (nt06260)
Gastric cancer (nt06261)
Pancreatic cancer (nt06262)
Non-small cell lung cancer (nt06266)
Melanoma (nt06268)
Endometrial cancer (nt06271)
Thyroid cancer (nt06274)
Acute myeloid leukemia (nt06275)
ERK signaling (cancer) (nt06210)

## Pathways
Colorectal cancer (hsa05210)
Pancreatic cancer (hsa05212)
Gastric cancer (hsa05226)
Thyroid cancer (hsa05216)
Acute myeloid leukemia (hsa05221)
Endometrial cancer (hsa05213)
Non-small cell lung cancer (hsa05223)
Melanoma (hsa05218)

## Diseases
Colorectal cancer (H00020)
Pancreatic cancer (H00019)
Gastric cancer (H00018)
Thyroid cancer (H00032)
Acute myeloid leukemia (H00003)
Endometrial cancer (H00026)
Non-small cell lung cancer (H00014)
Melanoma (H00038)

## References
Schubbert S et al. Hyperactive Ras in developmental disorders and cancer. Nat Rev Cancer 7:295-308 (2007) doi:10.1038/nrc2109
Adjei AA. Blocking oncogenic Ras signaling for cancer therapy. J Natl Cancer Inst 93:1062-74 (2001) doi:10.1093/jnci/93.14.1062
Janssen KP. Murine models of colorectal cancer: studying the role of oncogenic K-ras. Cell Mol Life Sci 60:495-506 (2003) doi:10.1007/s000180300041
Ryan AJ et al. Endometrial cancer. Cell Tissue Res 322:53-61 (2005) doi:10.1007/s00441-005-1109-5
Steffen B et al. The molecular pathogenesis of acute myeloid leukemia. Crit Rev Oncol Hematol 56:195-221 (2005) doi:10.1016/j.critrevonc.2004.10.012
Chin L. The genetics of malignant melanoma: lessons from mouse and man. Nat Rev Cancer 3:559-70 (2003) doi:10.1038/nrc1145
